Type: peptide

Targets:
- MCH1 receptor [MCHR1] (agonist, full agonist; pIC50 8.2-10.0; human; PMID 11159839, 10421367, 11404457)
- MCH1 receptor [Mchr1] (agonist, full agonist; pKi 9.2-9.5; rat; PMID 11561073)
- MCH2 receptor [MCHR2] (agonist, full agonist; pIC50 8.4-9.2; human; PMID 11459838, 11404457)

Ligand: [Phe13,Tyr19]MCH